MNXR167506: reaction in the MetaNetX namespace

Reaction: N-(acetyl)-sphing-4-enine + 1,2-di-(9Z-octadecenoyl)-sn-glycero-3-phosphocholine = 1-(9Z-octadecenoyl)-N-(acetyl)-sphing-4-enine + 1-(9Z-octadecenoyl)-sn-glycero-3-phosphocholine
Mass and charge balanced.
Compounds:
- N-(acetyl)-sphing-4-enine (MNXM1107513; chebi:46979), C20H39NO3, charge 0, SMILES CCCCCCCCCCCCC/C=C/[C@@H](O)[C@H](CO)NC(C)=O
- 1,2-di-(9Z-octadecenoyl)-sn-glycero-3-phosphocholine (MNXM1364449; chebi:74669), C44H84NO8P, charge 0, SMILES CCCCCCCC/C=C\CCCCCCCC(=O)OC[C@H](COP(=O)([O-])OCC[N+](C)(C)C)OC(=O)CCCCCCC/C=C\CCCCCCCC
- 1-(9Z-octadecenoyl)-N-(acetyl)-sphing-4-enine (MNXM145609; chebi:76054), C38H71NO4, charge 0, SMILES CCCCCCCC/C=C\CCCCCCCC(=O)OC[C@H](NC(C)=O)[C@H](O)/C=C/CCCCCCCCCCCCC
- 1-(9Z-octadecenoyl)-sn-glycero-3-phosphocholine (MNXM728252; chebi:28610), C26H52NO7P, charge 0, SMILES CCCCCCCC/C=C\CCCCCCCC(=O)OC[C@@H](O)COP(=O)([O-])OCC[N+](C)(C)C

The same reaction in each source database:
- Rhea 38703: 1,2-di-(9Z-octadecenoyl)-sn-glycero-3-phosphocholine + N-(acetyl)-sphing-4-enine = 1-(9Z-octadecenoyl)-N-(acetyl)-sphing-4-enine + 1-(9Z-octadecenoyl)-sn-glycero-3-phosphocholine
